fatostatin
organism not stated, Comparative Toxicogenomics Database, MeSH C545733

Fatostatin affects the localization of protein:
- SREBF1, TGFBR1 (PMID 27826032)

Fatostatin results in decreased cleavage of protein:
- SREBF1, SREBF2 (PMID 19716478)

Interactions in context:
- fatostatin inhibits the reaction [SREBF1 protein binds to TGFBR1 protein] (PMID 27826032)

Effects on cell and tissue processes:
- fatostatin results in decreased tubulin complex assembly (PMID 27378817)
